SynGO synapse annotation of Ppp3cc
GO-CAM causal activity model. Organism: Rattus norvegicus.
Rationale: The authors use vGlut-pHluorin imaging and RNA knockdown to study the role of calcineurin A gamma (gene symbol PPP3CC) in the synaptic vesicle cycle. Knockdown led to a significant slowing of vesicle endocytosis. This was rescued by reintroduction of calcineurin gamma, but not alpha or beta isoforms. In addition, calcineurin gamma with a mutation in the catalytic domain of calcineurin also does not rescue. As control for the knockdown, immunofluoresence is provided.. Experimental description: Rat hippocampal neurons were co-transfected with a Ppp3cc-specific shRNA and the vGlut1-pHluorin construct, and immunocytochemistry analysis for CNA was performed to confirm knockdown of the CNA protein.
Gene products: Ppp3cc

Annotated activities:
1. activity of Ppp3cc [RNAi, cell-based assay, genetically encoded fluorescent electrophysiology assay: PMID 26627835]
   part of: regulation of synaptic vesicle endocytosis (occurs in hippocampal formation) [PMID 26627835]